Reaction: Undecaprenyl phosphate + UDP-N-acetylmuramoyl-L-alanyl-D-glutamyl-diaminopimelic-acid-D-alanyl-D-alanine <-> UMP + Undecaprenyl-diphospho-N-acetylmuramoyl-L-alanyl-D-glutamyl-diaminopimelic-acid-D-alanyl-D-alanine (SABIO-RK)

Staphylococcus aureus: phospho-N-acetylmuramoyl-pentapeptide-transferase (EC 2.7.8.13), mraY (Q5HGP9). Source: On the specificity of phospho-N-acetylmuramyl-pentapeptide translocase. The peptide subunit of uridine diphosphate-N-actylmuramyl-pentapeptide (PMID 4208473).
  UDP-N-acetylmuramoyl-L-alanyl-D-glutamyl-diaminopimelic-acid-D-alanyl-D-alanine + Undecaprenyl phosphate => Undecaprenyl-diphospho-N-acetylmuramoyl-L-alanyl-D-glutamyl-diaminopimelic-acid-D-alanyl-D-alanine + UMP; rate law Michaelis-Menten; pH 7.8, 25 °C; concentration(UDP-N-acetylmuramoyl-L-alanyl-D-glutamyl-diaminopimelic-acid-D-alanyl-D-alanine) 7e-06 to 0.0006 M, Vmax 2.833e-12 mol/s, Km(UDP-N-acetylmuramoyl-L-alanyl-D-glutamyl-diaminopimelic-acid-D-alanyl-D-alanine) 0.0001 M